Regulator: 3-[4-[4-[2-[3-[(dimethylamino)methyl]phenyl]-1H-pyrrolo[2,3-b]pyridin-4-yl]-1-ethyl-3-pyrazolyl]phenyl]-1,1-dimethylurea
Type: chemical
Organism: Homo sapiens
Identifier: CHEBI:91362

Targets:
3-[4-[4-[2-[3-[(dimethylamino)methyl]phenyl]-1H-pyrrolo[2,3-b]pyridin-4-yl]-1-ethyl-3-pyrazolyl]phenyl]-1,1-dimethylurea (chemical) down-regulates the activity of AURKA by chemical inhibition. PMID 19567821
3-[4-[4-[2-[3-[(dimethylamino)methyl]phenyl]-1H-pyrrolo[2,3-b]pyridin-4-yl]-1-ethyl-3-pyrazolyl]phenyl]-1,1-dimethylurea (chemical) down-regulates AURKB by chemical inhibition. Other
3-[4-[4-[2-[3-[(dimethylamino)methyl]phenyl]-1H-pyrrolo[2,3-b]pyridin-4-yl]-1-ethyl-3-pyrazolyl]phenyl]-1,1-dimethylurea (chemical) down-regulates AURKC by chemical inhibition. Other
3-[4-[4-[2-[3-[(dimethylamino)methyl]phenyl]-1H-pyrrolo[2,3-b]pyridin-4-yl]-1-ethyl-3-pyrazolyl]phenyl]-1,1-dimethylurea (chemical) down-regulates the activity of AURKC by chemical inhibition. PMID 19567821